De Novo Purine Biosynthesis (SEED subsystem)

Functional roles, each with the reactions it catalyses.

Ribose-phosphate pyrophosphokinase (EC 2.7.6.1)
  ATP + ribose-5-phosphate <=> AMP + H+ + PRPP (rxn00770)
Amidophosphoribosyltransferase (EC 2.4.2.14)
  H2O + L-Glutamine + PRPP => PPi + L-Glutamate + 5-Phosphoribosylamine (rxn00790)
Phosphoribosylamine--glycine ligase (EC 6.3.4.13)
  ATP + Glycine + 5-Phosphoribosylamine <=> ADP + Phosphate + H+ + GAR (rxn02895)
Phosphoribosylglycinamide formyltransferase (EC 2.1.2.2)
  10-Formyltetrahydrofolate + GAR <=> H+ + Tetrahydrofolate + N-Formyl-GAR (rxn03004)
Phosphoribosylformylglycinamidine synthase, PurS subunit (EC 6.3.5.3)
  H2O + ATP + L-Glutamine + N-Formyl-GAR => ADP + Phosphate + L-Glutamate + H+ + 5'-Phosphoribosylformylglycinamidine (rxn03084)
Phosphoribosylformylglycinamidine synthase, glutamine amidotransferase subunit (EC 6.3.5.3)
  H2O + ATP + L-Glutamine + N-Formyl-GAR => ADP + Phosphate + L-Glutamate + H+ + 5'-Phosphoribosylformylglycinamidine (rxn03084)
Phosphoribosylformylglycinamidine synthase, synthetase subunit (EC 6.3.5.3)
  H2O + ATP + L-Glutamine + N-Formyl-GAR => ADP + Phosphate + L-Glutamate + H+ + 5'-Phosphoribosylformylglycinamidine (rxn03084)
Adenylosuccinate lyase (EC 4.3.2.2)
  Adenylosuccinate <=> AMP + Fumarate (rxn00800)
  SAICAR <=> Fumarate + AICAR (rxn03136)
IMP cyclohydrolase (EC 3.5.4.10)
  H2O + IMP => FAICAR (rxn00832)
  10-Formyltetrahydrofolate + AICAR <=> Tetrahydrofolate + FAICAR (rxn03137)
Phosphoribosylaminoimidazolecarboxamide formyltransferase (EC 2.1.2.3)
  H2O + IMP => FAICAR (rxn00832)
  10-Formyltetrahydrofolate + AICAR <=> Tetrahydrofolate + FAICAR (rxn03137)
IMP cyclohydrolase (EC 3.5.4.10) [alternate form]
  H2O + IMP => FAICAR (rxn00832)
Phosphoribosylaminoimidazolecarboxamide formyltransferase [alternate form]
  H2O + IMP => FAICAR (rxn00832)
Phosphoribosylformylglycinamidine cyclo-ligase (EC 6.3.3.1)
  ADP + Phosphate + H+ + AIR => ATP + 5'-Phosphoribosylformylglycinamidine (rxn02937)
Phosphoribosylaminoimidazole carboxylase ATPase subunit (EC 4.1.1.21)
  H+ + 5'-Phosphoribosyl-4-carboxy-5-aminoimidazole <=> CO2 + AIR (rxn02938)
  ATP + H2CO3 + AIR <=> ADP + Phosphate + H+ + 5'-Phosphoribosyl-4-carboxy-5-aminoimidazole (rxn05229)
Phosphoribosylaminoimidazole carboxylase catalytic subunit (EC 4.1.1.21)
  H+ + 5'-Phosphoribosyl-4-carboxy-5-aminoimidazole <=> CO2 + AIR (rxn02938)
  ATP + H2CO3 + AIR <=> ADP + Phosphate + H+ + 5'-Phosphoribosyl-4-carboxy-5-aminoimidazole (rxn05229)
Phosphoribosylaminoimidazole-succinocarboxamide synthase (EC 6.3.2.6)
  ATP + L-Aspartate + 5'-Phosphoribosyl-4-carboxy-5-aminoimidazole => ADP + Phosphate + 2 H+ + SAICAR (rxn03147)
Phosphoribosylglycinamide formyltransferase 2 (EC 2.1.2.-)
  ATP + Formate + GAR <=> ADP + Phosphate + H+ + N-Formyl-GAR (rxn04783)

Class: Nucleosides and Nucleotides > Purines